Phencyclidine
Homo sapiens, Comparative Toxicogenomics Database, MeSH D010622

Phencyclidine results in increased expression of mRNA:
- APOL2, FDFT1, GCC1, SCARB1 (PMID 17205118)

Phencyclidine results in decreased expression of mRNA:
- CALM1, CALM2, CAMK2B, SEMA3B (PMID 17205118)

Phencyclidine results in decreased activity of protein:
- CYP2B6, CYP2C19 (PMID 16782764)

Phencyclidine analog results in decreased activity of protein:
- CYP2B6 (PMID 16782764)

Interactions in context:
- CYP2B6 protein affects the metabolism of Phencyclidine analog (PMID 16782764)
- CYP2B6 protein affects the oxidation of Phencyclidine (PMID 16782764)
- CYP2C19 protein affects the oxidation of Phencyclidine (PMID 16782764)
- CYP2C8 protein affects the metabolism of Phencyclidine (PMID 16782764)
- CYP2C9 protein affects the metabolism of Phencyclidine (PMID 16782764)
- CYP2D6 protein affects the metabolism of Phencyclidine (PMID 16782764)
- CYP3A4 protein affects the metabolism of Phencyclidine (PMID 16782764)
- CYP3A5 protein affects the metabolism of Phencyclidine (PMID 16782764)

Effects on cell and tissue processes:
- Phencyclidine inhibits the reaction [Ibotenic Acid affects cellular calcium ion homeostasis], in Neurons (PMID 33713149)
- Phencyclidine inhibits the reaction [N-Methylaspartate affects cellular calcium ion homeostasis], in Neurons (PMID 33713149)
